# Fgf3
Organism: Mus musculus
Protein name: Fibroblast growth factor 3

Receptors in cell-cell communication lists:
Fgfr2 (Fibroblast growth factor receptor 2): listed by Baccin 2020, Cain 2020, CellChatDB v2, CellTalkDB, ConnectomeDB2025, Ding 2016, LIANA mouse consensus, NicheNet v1, Skelly 2018, Yuzwa 2016; FGF signalling; secreted signaling; GrowthFactor; secreted ligand; curators' verdict: not expressed; PMID 4393358, 16597617, 23403721, 7592624, 8663044
Fgfr1 (Fibroblast growth factor receptor 1): listed by Baccin 2020, Cain 2020, CellChatDB v2, CellTalkDB, ConnectomeDB2025, Ding 2016, LIANA mouse consensus, NicheNet v1, Skelly 2018; FGF signalling; secreted signaling; GrowthFactor; secreted ligand; curators' verdict: not expressed; PMID 4393358, 23403721, 16597617, 7592624, 8663044
Fgfr3 (Fibroblast growth factor receptor 3): listed by Baccin 2020, Cain 2020, CellTalkDB, LIANA mouse consensus, NicheNet v1, Skelly 2018; predicted; GrowthFactor; secreted ligand; curators' verdict: not expressed; PMID 16597617, 8663044
Fgfr4 (Fibroblast growth factor receptor 4): listed by Baccin 2020, Cain 2020, LIANA mouse consensus, NicheNet v1, Skelly 2018, Yuzwa 2016; predicted; GrowthFactor; secreted ligand; curators' verdict: not expressed; PMID 8663044
Fgfrl1 (Fibroblast growth factor receptor-like 1): listed by ConnectomeDB2025, LIANA mouse consensus, NicheNet v1; inferred from the human pair; predicted; PMID 19920134
Pik3cb (Phosphatidylinositol 4,5-bisphosphate 3-kinase catalytic subunit beta isoform): listed by NicheNet v1; predicted